Salutaridinol (cpd03100) in ModelSEED biochemistry

formula C19H24NO4, charge 1, mass 329.0; SMILES COC1=C[C@]23CC[NH+](C)[C@H](Cc4ccc(OC)c(O)c42)C3=C[C@@H]1O; InChIKey LLSADFZHWMEBHH-QWYDSHIESA-O

Synonyms: (7S)-salutaridinol; (7S)-salutaridinol cation; 3,6-dimethoxy-17-methyl-5,6,8,14-tetradehydromorphinan-17-ium-4,7alpha-diol; 5,6,8,14-Tetradehydro-3,6-dimethoxy-17-methyl-morphinan-4,7-diol; 5,6,8,14-tetradehydro-3,6-dimethoxy-17-methyl-morphinan-4,7-diol

KEGG C05220; MetaCyc SALUTARIDINOL; ChEBI 58463

Consumed in:
- NADP + Salutaridinol <=> NADPH + H+ + Salutaridine (rxn03213, EC 1.1.1.248)
- Acetyl-CoA + Salutaridinol <=> CoA + Salutaridinol acetate (rxn03231, EC 2.3.1.150)
- Acetyl-CoA + Salutaridinol <=> CoA (rxn46022, EC 2.3.1.150)